ACVR1B: innate immunity interactions
Curated in InnateDB. Organism: Homo sapiens.

ACVR1B interacts with Cfc1 (physical association; ACVR1B rna). anti tag coimmunoprecipitation, kidney cell line, PMID 12052855
ACVR1B interacts with MIR24-1 (transcriptional regulation; MIR24-1 rna, ACVR1B rna). enzymatic study, kidney cell line, PMID 17906079
ACVR1B interacts with Tdgf1 (physical association; ACVR1B rna). anti tag coimmunoprecipitation, kidney cell line, PMID 12052855
ACVR1B interacts with XIAP (physical association). anti tag coimmunoprecipitation, kidney cell line, PMID 11356828; affinity chromatography technology, PMID 11356828
ACVR2A interacts with ACVR1B (physical association). coimmunoprecipitation, lymphocyte, chronic myeloid leukemia cell line, PMID 9032295; coimmunoprecipitation, PMID 8612709; affinity chromatography technology, PMID 8612709; affinity chromatography technology, PMID 9892009
ACVR2B interacts with ACVR1B (physical association; ACVR1B rna). anti tag coimmunoprecipitation, pituitary gland cell line, PMID 12364468; affinity chromatography technology, PMID 8612709
Complex of 4 interactors (physical association). cross-linking study, kidney cell line, PMID 10652306
Complex of 4 interactors (physical association; ACVR1B rna). anti tag coimmunoprecipitation, kidney cell line, PMID 16720724
FKBP1A interacts with ACVR1B (physical association; ACVR1B rna). anti bait coimmunoprecipitation, kidney cell line, PMID 16720724; affinity chromatography technology, PMID 16720724; two hybrid, PMID 16720724; pull down, PMID 16720724
SMAD7 interacts with ACVR1B (physical association; ACVR1B rna). pull down, kidney cell line, PMID 16720724; affinity chromatography technology, PMID 16720724; affinity chromatography technology, PMID 12023024; affinity chromatography technology, PMID 20663871; anti tag coimmunoprecipitation, PMID 16720724
ZFYVE16 interacts with ACVR1B (physical association). anti tag coimmunoprecipitation, epithelial cell, embryonic kidney cell line, PMID 17272273